RHEA:24212: hydroxyethylthiazole kinase (part 2 of 2)

Enzyme classification: EC 2.7.1.50, hydroxyethylthiazole kinase
Equation: 5-(2-hydroxyethyl)-4-methylthiazole + ATP = 4-methyl-5-(2-phosphooxyethyl)-thiazole + ADP + H(+)
Left side:
- 5-(2-hydroxyethyl)-4-methylthiazole: CHEBI:17957; formula C6H9NOS, charge 0; SMILES Cc1ncsc1CCO
- ATP [ATP(4−)]: CHEBI:30616; formula C10H12N5O13P3, charge -4; SMILES Nc1ncnc2c1ncn2[C@@H]1O[C@H](COP(=O)([O-])OP(=O)([O-])OP(=O)([O-])[O-])[C@@H](O)[C@H]1O
Right side:
- 4-methyl-5-(2-phosphooxyethyl)-thiazole [4-methyl-5-(2-phosphonatooxyethyl)thiazole(2−)]: CHEBI:58296; formula C6H8NO4PS, charge -2; SMILES Cc1ncsc1CCOP(=O)([O-])[O-]
- ADP [ADP(3−)]: CHEBI:456216; formula C10H12N5O10P2, charge -3; SMILES Nc1ncnc2c1ncn2[C@@H]1O[C@H](COP(=O)([O-])OP(=O)([O-])[O-])[C@@H](O)[C@H]1O
- H(+) [hydron]: CHEBI:15378; formula H, charge 1; SMILES [H+]
Reaction SMILES (left to right): CC1=C(CCO)SC=N1.NC1=NC=NC2=C1N=CN2[C@@H]1O[C@H](COP(=O)([O-])OP(=O)([O-])OP(=O)([O-])[O-])[C@@H](O)[C@H]1O>>CC1=C(CCOP(=O)([O-])[O-])SC=N1.NC1=NC=NC2=C1N=CN2[C@@H]1O[C@H](COP(=O)([O-])OP(=O)([O-])[O-])[C@@H](O)[C@H]1O.[H+]
Status: approved, chemically balanced.
Gene Ontology function: GO:0004417 hydroxyethylthiazole kinase activity
Cross-references: EcoCyc THIAZOLSYN3-RXN; MetaCyc THIAZOLSYN3-RXN; KEGG R04448

- Klebsiella variicola (strain 342) (Klebsiella pneumoniae): thiM, Hydroxyethylthiazole kinase (B5XP99; by sequence model)
- Lacticaseibacillus casei (strain BL23) (Lactobacillus casei): thiM, Hydroxyethylthiazole kinase (B3W782; by sequence model)
- Lacticaseibacillus paracasei (strain ATCC 334 / BCRC 17002 / CCUG 31169 / CIP 107868 / KCTC 3260 / NRRL B-441) (Lactobacillus paracasei): thiM, Hydroxyethylthiazole kinase (Q03CB3; by sequence model)
- Lactiplantibacillus plantarum (strain ATCC BAA-793 / NCIMB 8826 / WCFS1) (Lactobacillus plantarum): thiM, Hydroxyethylthiazole kinase (Q890C2; by sequence model)
- Lactococcus lactis subsp. cremoris (strain MG1363): thiM, Hydroxyethylthiazole kinase (A2RKJ5; by sequence model)
- Lactococcus lactis subsp. cremoris (strain SK11): thiM, Hydroxyethylthiazole kinase (Q02YS4; by sequence model)
- Lactococcus lactis subsp. lactis (strain IL1403) (Streptococcus lactis): thiM, Hydroxyethylthiazole kinase (Q9CG46; by sequence model)
- Laribacter hongkongensis (strain HLHK9): thiM, Hydroxyethylthiazole kinase (C1DCM4; by sequence model)
- Latilactobacillus sakei subsp. sakei (strain 23K) (Lactobacillus sakei subsp. sakei): thiM, Hydroxyethylthiazole kinase (Q38ZL9; by sequence model)
- Leptospira biflexa serovar Patoc (strain Patoc 1 / ATCC 23582 / Paris): thiM, Hydroxyethylthiazole kinase (B0SMR8; by sequence model)
- Leptospira biflexa serovar Patoc (strain Patoc 1 / Ames): thiM, Hydroxyethylthiazole kinase (B0SE82; by sequence model)
- Leptospira borgpetersenii serovar Hardjo-bovis (strain JB197): thiM, Hydroxyethylthiazole kinase (Q04V49; by sequence model)
- Leptospira borgpetersenii serovar Hardjo-bovis (strain L550): thiM, Hydroxyethylthiazole kinase (Q04YC8; by sequence model)
- Leptospira interrogans serogroup Icterohaemorrhagiae serovar Lai (strain 56601): thiM, Hydroxyethylthiazole kinase (Q8F0X6; by sequence model)
- Leptospira interrogans serogroup Icterohaemorrhagiae serovar copenhageni (strain Fiocruz L1-130): thiM, Hydroxyethylthiazole kinase (Q72U64; by sequence model)
- Leptothrix cholodnii (strain ATCC 51168 / LMG 8142 / SP-6) (Leptothrix discophora (strain SP-6)): thiM, Hydroxyethylthiazole kinase (B1Y3E4; by sequence model)
- Leuconostoc citreum (strain KM20): thiM, Hydroxyethylthiazole kinase (B1MX61; by sequence model)
- Leuconostoc mesenteroides subsp. mesenteroides (strain ATCC 8293 / DSM 20343 / BCRC 11652 / CCM 1803 / JCM 6124 / NCDO 523 / NBRC 100496 / NCIMB 8023 / NCTC 12954 / NRRL B-1118 / 37Y): thiM2, Hydroxyethylthiazole kinase 2 (Q03XM8; by sequence model); thiM1, Hydroxyethylthiazole kinase 1 (Q03YX1; by sequence model)
- Levilactobacillus brevis (strain ATCC 367 / BCRC 12310 / CIP 105137 / JCM 1170 / LMG 11437 / NCIMB 947 / NCTC 947) (Lactobacillus brevis): thiM, Hydroxyethylthiazole kinase (Q03NR9; by sequence model)
- Limosilactobacillus fermentum (strain NBRC 3956 / LMG 18251) (Lactobacillus fermentum): thiM, Hydroxyethylthiazole kinase (B2GBV7; by sequence model)
- Limosilactobacillus reuteri (strain DSM 20016) (Lactobacillus reuteri): thiM, Hydroxyethylthiazole kinase (A5VK99; by sequence model)
- Limosilactobacillus reuteri subsp. reuteri (strain JCM 1112) (Lactobacillus reuteri): thiM, Hydroxyethylthiazole kinase (B2G7Q2; by sequence model)
- Listeria innocua serovar 6a (strain ATCC BAA-680 / CLIP 11262): thiM, Hydroxyethylthiazole kinase (Q92EW7; by sequence model)
- Listeria monocytogenes serotype 4a (strain HCC23): thiM, Hydroxyethylthiazole kinase (B8DET2; by sequence model)
- Listeria monocytogenes serotype 4b (strain CLIP80459): thiM, Hydroxyethylthiazole kinase (C1KZ32; by sequence model)
- Listeria monocytogenes serotype 4b (strain F2365): thiM, Hydroxyethylthiazole kinase (Q723Z1; by sequence model)
- Listeria monocytogenes serovar 1/2a (strain ATCC BAA-679 / EGD-e): thiM, Hydroxyethylthiazole kinase (Q8YA46; by sequence model)
- Listeria welshimeri serovar 6b (strain ATCC 35897 / DSM 20650 / CCUG 15529 / CIP 8149 / NCTC 11857 / SLCC 5334 / V8): thiM, Hydroxyethylthiazole kinase (A0AFC3; by sequence model)
- Lysinibacillus sphaericus (strain C3-41): thiM, Hydroxyethylthiazole kinase (B1HX32; by sequence model)
- Macrococcoides caseolyticum (strain JCSC5402) (Macrococcus caseolyticus): thiM, Hydroxyethylthiazole kinase (B9E8D6; by sequence model)
- Methanobrevibacter smithii (strain ATCC 35061 / DSM 861 / OCM 144 / PS): thiM, Hydroxyethylthiazole kinase (A5ULP3; by sequence model)
- Methanocella arvoryzae (strain DSM 22066 / NBRC 105507 / MRE50): thiM, Hydroxyethylthiazole kinase (Q0W1L9; by sequence model)
- Methanococcus maripaludis (strain C5 / ATCC BAA-1333): thiM, Hydroxyethylthiazole kinase (A4FX33; by sequence model)
- Methanococcus maripaludis (strain C6 / ATCC BAA-1332): thiM, Hydroxyethylthiazole kinase (A9AAH0; by sequence model)
- Methanococcus maripaludis (strain C7 / ATCC BAA-1331): thiM, Hydroxyethylthiazole kinase (A6VG82; by sequence model)
- Methanococcus maripaludis (strain DSM 14266 / JCM 13030 / NBRC 101832 / S2 / LL): thiM, Hydroxyethylthiazole kinase (Q6LY53; by sequence model)
- Methanococcus vannielii (strain ATCC 35089 / DSM 1224 / JCM 13029 / OCM 148 / SB): thiM, Hydroxyethylthiazole kinase (A6UPE5; by sequence model)
- Methanocorpusculum labreanum (strain ATCC 43576 / DSM 4855 / Z): thiM, Hydroxyethylthiazole kinase (A2SU11; by sequence model)
- Methanoculleus marisnigri (strain ATCC 35101 / DSM 1498 / JR1): thiM, Hydroxyethylthiazole kinase (A3CS46; by sequence model)
- Methanoregula boonei (strain DSM 21154 / JCM 14090 / 6A8): thiM, Hydroxyethylthiazole kinase (A7IA08; by sequence model)
- Methanosarcina acetivorans (strain ATCC 35395 / DSM 2834 / JCM 12185 / C2A): thiM, Hydroxyethylthiazole kinase (Q8TMD5; by sequence model)
- Methanosarcina barkeri (strain Fusaro / DSM 804): thiM, Hydroxyethylthiazole kinase (Q466J4; by sequence model)
- Methanosarcina mazei (strain ATCC BAA-159 / DSM 3647 / Goe1 / Go1 / JCM 11833 / OCM 88) (Methanosarcina frisia): thiM, Hydroxyethylthiazole kinase (Q8PS50; by sequence model)
- Methanosphaera stadtmanae (strain ATCC 43021 / DSM 3091 / JCM 11832 / MCB-3): thiM2, Hydroxyethylthiazole kinase 2 (Q2NGG1; by sequence model); thiM1, Hydroxyethylthiazole kinase 1 (Q2NGH3; by sequence model)
- Methanosphaerula palustris (strain ATCC BAA-1556 / DSM 19958 / E1-9c): thiM, Hydroxyethylthiazole kinase (B8GJF9; by sequence model)
- Methanospirillum hungatei JF-1 (strain ATCC 27890 / DSM 864 / NBRC 100397 / JF-1): thiM, Hydroxyethylthiazole kinase (Q2FNE1; by sequence model)
- Moorella thermoacetica (strain ATCC 39073 / JCM 9320): thiM, Hydroxyethylthiazole kinase (Q2RGX6; by sequence model)
- Natranaerobius thermophilus (strain ATCC BAA-1301 / DSM 18059 / JW/NM-WN-LF): thiM, Hydroxyethylthiazole kinase (B2A1A8; by sequence model)
- Natronomonas pharaonis (strain ATCC 35678 / DSM 2160 / CIP 103997 / JCM 8858 / NBRC 14720 / NCIMB 2260 / Gabara) (Halobacterium pharaonis): thiM, Hydroxyethylthiazole kinase (Q3IP35; by sequence model)
- Nitratidesulfovibrio vulgaris (strain ATCC 29579 / DSM 644 / CCUG 34227 / NCIMB 8303 / VKM B-1760 / Hildenborough) (Desulfovibrio vulgaris): thiM, Hydroxyethylthiazole kinase (Q729I7; by sequence model)
- Nitratidesulfovibrio vulgaris (strain DP4) (Desulfovibrio vulgaris): thiM, Hydroxyethylthiazole kinase (A1VBV4; by sequence model)
- Nitratidesulfovibrio vulgaris (strain DSM 19637 / Miyazaki F) (Desulfovibrio vulgaris): thiM, Hydroxyethylthiazole kinase (B8DJ66; by sequence model)
- Oceanobacillus iheyensis (strain DSM 14371 / CIP 107618 / JCM 11309 / KCTC 3954 / HTE831): thiM2, Hydroxyethylthiazole kinase 2 (Q8ESJ1; by sequence model); thiM1, Hydroxyethylthiazole kinase 1 (Q8ESZ2; by sequence model)
- Oleidesulfovibrio alaskensis (strain ATCC BAA-1058 / DSM 17464 / G20) (Desulfovibrio alaskensis): thiM, Hydroxyethylthiazole kinase (Q312G9; by sequence model)
- Pasteurella multocida (strain Pm70): thiM, Hydroxyethylthiazole kinase (P57931; by sequence model)
- Pectobacterium atrosepticum (strain SCRI 1043 / ATCC BAA-672) (Erwinia carotovora subsp. atroseptica): thiM, Hydroxyethylthiazole kinase (Q6D299; by sequence model)
- Pectobacterium carotovorum subsp. carotovorum (strain PC1): thiM, Hydroxyethylthiazole kinase (C6DBE0; by sequence model)
- Pediococcus pentosaceus (strain ATCC 25745 / CCUG 21536 / LMG 10740 / 183-1w): thiM, Hydroxyethylthiazole kinase (Q03GM6; by sequence model)
- Photobacterium profundum (strain SS9): thiM, Hydroxyethylthiazole kinase (Q6LPQ4; by sequence model)
- Psychrobacter sp. (strain PRwf-1): thiM, Hydroxyethylthiazole kinase (A5WDP1; by sequence model)
- Psychromonas ingrahamii (strain DSM 17664 / CCUG 51855 / 37): thiM, Hydroxyethylthiazole kinase (A1SX95; by sequence model)
- Pyrococcus abyssi (strain GE5 / Orsay): thiM, Hydroxyethylthiazole kinase (Q9UZQ4; by sequence model)
- Pyrococcus furiosus (strain ATCC 43587 / DSM 3638 / JCM 8422 / Vc1): thiM, Hydroxyethylthiazole kinase (Q8U191; by sequence model)
- Pyrococcus horikoshii (strain ATCC 700860 / DSM 12428 / JCM 9974 / NBRC 100139 / OT-3): thiM, Hydroxyethylthiazole kinase (O58877; by sequence model)
- Rhizobium etli (strain ATCC 51251 / DSM 11541 / JCM 21823 / NBRC 15573 / CFN 42): thiM, Hydroxyethylthiazole kinase (Q2K0X8; by sequence model)
- Rhizobium etli (strain CIAT 652): thiM, Hydroxyethylthiazole kinase (B3Q1Q5; by sequence model)
- Rhizobium johnstonii (strain DSM 114642 / LMG 32736 / 3841) (Rhizobium leguminosarum bv. viciae): thiM, Hydroxyethylthiazole kinase (Q1M5U3; by sequence model)
- Rhizobium leguminosarum bv. trifolii (strain WSM2304): thiM, Hydroxyethylthiazole kinase (B6A3G5; by sequence model)
- Rhizobium rhizogenes (strain K84 / ATCC BAA-868) (Agrobacterium radiobacter): thiM, Hydroxyethylthiazole kinase (B9JK65; by sequence model)
- Rhodococcus erythropolis (strain PR4 / NBRC 100887): thiM, Hydroxyethylthiazole kinase (C1A163; by sequence model)
- Roseiflexus castenholzii (strain DSM 13941 / HLO8): thiM, Hydroxyethylthiazole kinase (A7NRF8; by sequence model)
- Roseiflexus sp. (strain RS-1): thiM, Hydroxyethylthiazole kinase (A5UUL2; by sequence model)
- Roseobacter denitrificans (strain ATCC 33942 / OCh 114) (Erythrobacter sp. (strain OCh 114)) (Roseobacter denitrificans): thiM, Hydroxyethylthiazole kinase (Q162K5; by sequence model)
- Rubrobacter xylanophilus (strain DSM 9941 / JCM 11954 / NBRC 16129 / PRD-1): thiM, Hydroxyethylthiazole kinase (Q1ASC4; by sequence model)
- Ruminiclostridium cellulolyticum (strain ATCC 35319 / DSM 5812 / JCM 6584 / H10) (Clostridium cellulolyticum): thiM, Hydroxyethylthiazole kinase (B8I3J5; by sequence model)
- Saccharomyces cerevisiae (strain ATCC 204508 / S288c) (Baker's yeast): THI6, Thiamine biosynthetic bifunctional enzyme (P41835)
- Salmonella agona (strain SL483): thiM, Hydroxyethylthiazole kinase (B5EXY6; by sequence model)
- Salmonella arizonae (strain ATCC BAA-731 / CDC346-86 / RSK2980): thiM, Hydroxyethylthiazole kinase (A9MKV9; by sequence model)
- Salmonella choleraesuis (strain SC-B67): thiM, Hydroxyethylthiazole kinase (Q57MJ3; by sequence model)
- Salmonella dublin (strain CT_02021853): thiM, Hydroxyethylthiazole kinase (B5FMW2; by sequence model)
- Salmonella enteritidis PT4 (strain P125109): thiM, Hydroxyethylthiazole kinase (B5R0D9; by sequence model)
- Salmonella gallinarum (strain 287/91 / NCTC 13346): thiM, Hydroxyethylthiazole kinase (B5RBY7; by sequence model)
- Salmonella heidelberg (strain SL476): thiM, Hydroxyethylthiazole kinase (B4T9W1; by sequence model)
- Salmonella newport (strain SL254): thiM, Hydroxyethylthiazole kinase (B4SXX8; by sequence model)
- Salmonella paratyphi A (strain AKU_12601): thiM, Hydroxyethylthiazole kinase (B5BF36; by sequence model)
- Salmonella paratyphi A (strain ATCC 9150 / SARB42): thiM, Hydroxyethylthiazole kinase (Q5PMV9; by sequence model)
- Salmonella paratyphi B (strain ATCC BAA-1250 / SPB7): thiM, Hydroxyethylthiazole kinase (A9N7J2; by sequence model)
- Salmonella paratyphi C (strain RKS4594): thiM, Hydroxyethylthiazole kinase (C0Q0Y8; by sequence model)
- Salmonella schwarzengrund (strain CVM19633): thiM, Hydroxyethylthiazole kinase (B4TNK3; by sequence model)
- Salmonella typhi: thiM, Hydroxyethylthiazole kinase (Q8Z5C8; by sequence model)
- Salmonella typhimurium (strain LT2 / SGSC1412 / ATCC 700720): thiM, Hydroxyethylthiazole kinase (P55883; by sequence model)
- Schizosaccharomyces pombe (strain 972 / ATCC 24843) (Fission yeast): thi4, Probable thiamine biosynthetic bifunctional enzyme (P40386)
- Serratia proteamaculans (strain 568): thiM, Hydroxyethylthiazole kinase (A8GHT4; by sequence model)
- Shigella boydii serotype 18 (strain CDC 3083-94 / BS512): thiM, Hydroxyethylthiazole kinase (B2TY84; by sequence model)
- Shigella boydii serotype 4 (strain Sb227): thiM, Hydroxyethylthiazole kinase (Q323B8; by sequence model)
- Shigella dysenteriae serotype 1 (strain Sd197): thiM, Hydroxyethylthiazole kinase (Q32EA0; by sequence model)
- Shigella flexneri: thiM, Hydroxyethylthiazole kinase (Q83KH2; by sequence model)
- Shigella flexneri serotype 5b (strain 8401): thiM, Hydroxyethylthiazole kinase (Q0T335; by sequence model)
- Shigella sonnei (strain Ss046): thiM, Hydroxyethylthiazole kinase (Q3Z0A6; by sequence model)
- Shouchella clausii (strain KSM-K16) (Alkalihalobacillus clausii): thiM, Hydroxyethylthiazole kinase (Q5WDW4; by sequence model)
- Solidesulfovibrio magneticus (strain ATCC 700980 / DSM 13731 / RS-1) (Desulfovibrio magneticus): thiM, Hydroxyethylthiazole kinase (C4XIJ3; by sequence model)
- Staphylococcus aureus (strain COL): thiM, Hydroxyethylthiazole kinase (Q5HEA7; by sequence model)
- Staphylococcus aureus (strain JH1): thiM, Hydroxyethylthiazole kinase (A6U3H8; by sequence model)
- Staphylococcus aureus (strain JH9): thiM, Hydroxyethylthiazole kinase (A5IUN8; by sequence model)
- Staphylococcus aureus (strain MRSA252): thiM, Hydroxyethylthiazole kinase (Q6GEY3; by sequence model)
- Staphylococcus aureus (strain MSSA476): thiM, Hydroxyethylthiazole kinase (Q6G7L8; by sequence model)
- Staphylococcus aureus (strain MW2): thiM, Hydroxyethylthiazole kinase (Q8NVH4; by sequence model)
- Staphylococcus aureus (strain Mu3 / ATCC 700698): thiM, Hydroxyethylthiazole kinase (A7X4S9; by sequence model)
- Staphylococcus aureus (strain Mu50 / ATCC 700699): thiM, Hydroxyethylthiazole kinase (P66922; by sequence model)
- Staphylococcus aureus (strain N315): thiM, Hydroxyethylthiazole kinase (P66923; by sequence model)
- Staphylococcus aureus (strain NCTC 8325 / PS 47): thiM, Hydroxyethylthiazole kinase (Q2FWG2; by sequence model)
- Staphylococcus aureus (strain Newman): thiM, Hydroxyethylthiazole kinase (A6QIT6; by sequence model)
- Staphylococcus aureus (strain USA300): thiM, Hydroxyethylthiazole kinase (Q2FF34; by sequence model)
- Staphylococcus aureus (strain bovine RF122 / ET3-1): thiM, Hydroxyethylthiazole kinase (Q2YUL1; by sequence model)
- Staphylococcus carnosus (strain TM300): thiM, Hydroxyethylthiazole kinase (Q9RGS6; by sequence model)
- Staphylococcus epidermidis (strain ATCC 12228 / FDA PCI 1200): thiM, Hydroxyethylthiazole kinase (Q8CRN9; by sequence model)
- Staphylococcus epidermidis (strain ATCC 35984 / DSM 28319 / BCRC 17069 / CCUG 31568 / BM 3577 / RP62A): thiM, Hydroxyethylthiazole kinase (Q5HMC9; by sequence model)
- Staphylococcus haemolyticus (strain JCSC1435): thiM, Hydroxyethylthiazole kinase (Q4L7X4; by sequence model)
- Staphylococcus saprophyticus subsp. saprophyticus (strain ATCC 15305 / DSM 20229 / NCIMB 8711 / NCTC 7292 / S-41): thiM, Hydroxyethylthiazole kinase (Q49Z40; by sequence model)
- Streptococcus agalactiae serotype III (strain NEM316): thiM, Hydroxyethylthiazole kinase (Q8E5X0; by sequence model)
- Streptococcus agalactiae serotype Ia (strain ATCC 27591 / A909 / CDC SS700): thiM, Hydroxyethylthiazole kinase (Q3K1L7; by sequence model)
- Streptococcus agalactiae serotype V (strain ATCC BAA-611 / 2603 V/R): thiM, Hydroxyethylthiazole kinase (Q8E093; by sequence model)
- Streptococcus pneumoniae (strain 70585): thiM1, Hydroxyethylthiazole kinase 1 (C1C666; by sequence model); thiM2, Hydroxyethylthiazole kinase 2 (C1C673; by sequence model)
- Streptococcus pneumoniae (strain ATCC 700669 / Spain 23F-1): thiM1, Hydroxyethylthiazole kinase 1 (B8ZN14; by sequence model); thiM2, Hydroxyethylthiazole kinase 2 (B8ZN21; by sequence model)
- Streptococcus pneumoniae (strain ATCC BAA-255 / R6): thiM2, Hydroxyethylthiazole kinase 2 (Q8DQJ9; by sequence model); thiM1, Hydroxyethylthiazole kinase 1 (Q8DQK5; by sequence model)
- Streptococcus pneumoniae (strain CGSP14): thiM1, Hydroxyethylthiazole kinase 1 (B2IN99; by sequence model); thiM2, Hydroxyethylthiazole kinase 2 (B2INA6; by sequence model)
- Streptococcus pneumoniae (strain Hungary19A-6): thiM1, Hydroxyethylthiazole kinase 1 (B1IAN9; by sequence model); thiM2, Hydroxyethylthiazole kinase 2 (B1IAP6; by sequence model)
- Streptococcus pneumoniae (strain JJA): thiM1, Hydroxyethylthiazole kinase 1 (C1CD69; by sequence model); thiM2, Hydroxyethylthiazole kinase 2 (C1CD76; by sequence model)
- Streptococcus pneumoniae (strain P1031): thiM1, Hydroxyethylthiazole kinase 1 (C1CJG8; by sequence model); thiM2, Hydroxyethylthiazole kinase 2 (C1CJH5; by sequence model)
- Streptococcus pneumoniae (strain Taiwan19F-14): thiM1, Hydroxyethylthiazole kinase 1 (C1CQI2; by sequence model); thiM2, Hydroxyethylthiazole kinase 2 (C1CQI9; by sequence model)
- Streptococcus pneumoniae serotype 19F (strain G54): thiM1, Hydroxyethylthiazole kinase 1 (B5E320; by sequence model); thiM2, Hydroxyethylthiazole kinase 2 (B5E327; by sequence model)
- Streptococcus pneumoniae serotype 2 (strain D39 / NCTC 7466): thiM2, Hydroxyethylthiazole kinase 2 (Q04LH2; by sequence model); thiM1, Hydroxyethylthiazole kinase 1 (Q04LH9; by sequence model)
- Streptococcus pneumoniae serotype 4 (strain ATCC BAA-334 / TIGR4): thiM2, Hydroxyethylthiazole kinase 2 (Q97RR9; by sequence model); thiM1, Hydroxyethylthiazole kinase 1 (Q97RS6; by sequence model)
- Streptococcus suis (strain 05ZYH33): thiM, Hydroxyethylthiazole kinase (A4VUB1; by sequence model)
- Streptococcus suis (strain 98HAH33): thiM, Hydroxyethylthiazole kinase (A4W0K2; by sequence model)
- Symbiobacterium thermophilum (strain DSM 24528 / JCM 14929 / IAM 14863 / T): thiM/thiE, Thiamine biosynthesis bifunctional protein ThiM/ThiE (Q67T51; by similarity)
- Syntrophobacter fumaroxidans (strain DSM 10017 / MPOB): thiM, Hydroxyethylthiazole kinase (A0LP26; by sequence model)
- Syntrophomonas wolfei subsp. wolfei (strain DSM 2245B / Goettingen): thiM, Hydroxyethylthiazole kinase (Q0AZ87; by sequence model)
- Syntrophus aciditrophicus (strain SB): thiM, Hydroxyethylthiazole kinase (Q2LWX9; by sequence model)
- Thermoanaerobacter pseudethanolicus (strain ATCC 33223 / 39E) (Clostridium thermohydrosulfuricum): thiM, Hydroxyethylthiazole kinase (B0KBA7; by sequence model)
- Thermoanaerobacter sp. (strain X514): thiM, Hydroxyethylthiazole kinase (B0K3V0; by sequence model)
- Tolumonas auensis (strain DSM 9187 / NBRC 110442 / TA 4): thiM, Hydroxyethylthiazole kinase (C4L8H9; by sequence model)
- Vibrio atlanticus (strain LGP32) (Vibrio splendidus (strain Mel32)): thiM, Hydroxyethylthiazole kinase (B7VS66; by sequence model)
- Vibrio campbellii (strain ATCC BAA-1116): thiM, Hydroxyethylthiazole kinase (A7N7S2; by sequence model)
- Vibrio parahaemolyticus serotype O3:K6 (strain RIMD 2210633): thiM, Hydroxyethylthiazole kinase (Q87JW7; by sequence model)
- Yersinia enterocolitica serotype O:8 / biotype 1B (strain NCTC 13174 / 8081): thiM, Hydroxyethylthiazole kinase (A1JQJ2; by sequence model)

Literature: PMID:23816351, PMID:2542220, PMID:9139923
